Reaction: 2-oxoglutarate (MNXM1368744) + (Z)-dehydrocyclopeptine (MNXM725978) + O2 (MNXM735438) = CO2 (MNXM13) + (-)-cyclopenine (MNXM163930) + succinate (MNXM25)
Mass and charge balanced.
Compounds:
- 2-oxoglutarate (MNXM1368744; chebi:16810), C5H4O5, charge -2, SMILES O=C([O-])CCC(=O)C(=O)[O-]
- (Z)-dehydrocyclopeptine (MNXM725978; chebi:71330), C17H14N2O2, charge 0, SMILES CN1C(=O)C2=C(C=CC=C2)NC(=O)/C1=C/C1=CC=CC=C1
- O2 (MNXM735438; chebi:15379), O2, charge 0, SMILES O=O
- CO2 (MNXM13; chebi:16526), CO2, charge 0, SMILES O=C=O
- (-)-cyclopenine (MNXM163930; chebi:193522), C17H14N2O3, charge 0, SMILES CN1C(=O)C2=CC=CC=C2NC(=O)[C@]12O[C@@H]2C1=CC=CC=C1
- succinate (MNXM25; chebi:30031), C4H4O4, charge -2, SMILES O=C([O-])CCC(=O)[O-]

The same reaction in each source database:
- KEGG: Dehydrocyclopeptine + 2-Oxoglutarate + Oxygen <=> (-)-Cyclopenine + Succinate + CO2
- MetaCyc: dehydrocyclopeptine + 2-oxoglutarate + dioxygen => (-)-cyclopenine + succinate + CO2
- Rhea: (Z)-dehydrocyclopeptine + 2-oxoglutarate + O2 = (-)-cyclopenine + succinate + CO2
- ModelSEED: O2 + 2-Oxoglutarate + (Z)-dehydrocyclopeptine = CO2 + Succinate + (-)-cyclopenin

Names: dehydrocyclopeptine,2-oxoglutarate:oxygen oxidoreductase ((-)-cyclopenine-forming); cyclopenin dioxygenase; (-)-cyclopenine synthase
EC numbers: 1.14.11.81 ((-)-cyclopenine synthase)
Source identifiers: KEGG R13111, MetaCyc RXN-16977, Rhea 74483, ModelSEED rxn43415
MetaNetX MNXR120550
